Candidate Homo sapiens genes, from OCR of the figure and alias matching: C1R, C1QB, C1S, C1QC, C1QA

Caption: The proposed metabolic pathway of RCB in H. contortus adults.
Paper: Metabolism of albendazole, ricobendazole and flubendazole in Haemonchus contortus adults: Sex differences, resistance-related differences and the identification of new metabolites. Lucie Raisová Stuchlíková, et al. Int J Parasitol Drugs Drug Resist. 2018 Apr;8(1):50-58. PMC6114105, F5
Pathway figure: The proposed metabolic pathway of RCB in H
